Pathway: AMP biosynthesis via salvage pathway
Organism: Nostoc sp. (strain PCC 7120 / SAG 25.82 / UTEX 2576)

Class: Purine metabolism

Sub-pathway: AMP from ADP
Step 1 of 1: Adenylate kinase 1, gene adk1 (all4196), UniProt Q8YPJ8, EC 2.7.4.3
  AMP + ATP = 2 ADP [RHEA:12973]
  Location: Cytoplasm
  Evidence for the pathway: by sequence model
Step 1 of 1: Adenylate kinase 2, gene adk2 (alr0068), UniProt Q8Z0M3, EC 2.7.4.3
  AMP + ATP = 2 ADP [RHEA:12973]
  Location: Cytoplasm
  Evidence for the pathway: by sequence model

Sub-pathway: AMP from adenine
Step 1 of 1: Adenine phosphoribosyltransferase, gene apt (alr4582), UniProt Q8YNI3, EC 2.4.2.7
  AMP + diphosphate = 5-phospho-alpha-D-ribose 1-diphosphate + adenine [RHEA:16609]
  Location: Cytoplasm
  Evidence for the pathway: by sequence model
